Organism: Candida albicans SC5314
Source: YEASTRACT+
Targets: 100 genes: 0 with DNA binding evidence, 100 with expression evidence, 0 with both
Sign: positive means that the factor raises the gene's expression

Microarray analysis - WT vs TF Deletion (indirect evidence; PMID 22359502). Strain DAY185. Condition: Grown from overnight YPD cultures and inoculated into 50 ml Spider medium at OD 0.2 for 8 hours at 37°C with 220-rpm agitation. Transcription factor gene deletion. Genes negatively regulated (12):
ALS4, AOX2, ARO8, C4_04250W_A, C6_04420W_A, CAT1, DDR48, FDH1, GCN4, PGA1, PIL1, SOD4

Microarray analysis - wt vs TF mutant (indirect evidence; PMID 22359502). Strain SC5314. Condition: Spider medium. Genes positively regulated (18):
C1_11320C_A, C4_01340W_A, FGR23, GAL1, GCA1, HYR3, IFE2, IFF5, PCK1, PGA12, PGA25, PGA42, PGA46, PGA50, PGA60, QDR1, SOD6, UEC1

Microarray analysis - wt vs TF mutant (indirect evidence; PMID 22359502). Strain SC5314. Condition: Spider medium. Genes negatively regulated (7):
ZRT3, CSH1, CSR1, PGA19, PRA1, ZRT101, ZRT2

Microarray analysis - WT vs TF Deletion (indirect evidence; PMID 22359502). Strain DAY185. Condition: Grown from overnight YPD cultures and inoculated into 50 ml Spider medium at OD 0.2 for 8 hours at 37°C with 220-rpm agitation. Transcription factor gene deletion. Genes positively regulated (63):
ACE2, ADH1, AGP2, ALS1, ALS3, C6_00080C_A, C6_02200C_A, C6_03370W_A, C7_01510W_A, CDR1, CHT1, CHT2, CPH2, CRH11, CRZ2, CR_08260C_A, CR_10310W_A, CSA1, CSA2, ECE1, ECM33, FGR41, GNP1, HGT12, HGT6,
HWP1, HWP2, HYR1, IFF3, IFF4, KIP4, PGA10, PGA11, PGA15, PGA16, PGA22, PGA23, PGA28, PGA31, PGA32, PGA34, PGA39, PGA45, PGA61, PHO89, PLB3, RBT1, RHR2, RME1, RNR22,
SAP4, SAP5, SAP6, SGA1, SKO1, SMF3, SOD5, SPR1, SSK1, SSR1, UME6, YAK1, ZFU2

Regulon: TRY3 regulon
Systematic name: C5_00980W_A
Product: Try3p
